Pathway figure: Cyclic GMP-AMP synthase (cGAS) activates the stimulator of interferon genes (STING) pathway
Paper: Screening and Identification of Novel cGAS Homologues Using a Combination of in Vitro and In Vivo Protein Synthesis. Jascha Rolf, et al. Int J Mol Sci. 2020 Jan;21(1):105. PMC6981698, F1
Text mining of the figure suggests these Homo sapiens genes: CGAS

Caption: The cyclic GMP-AMP synthase (cGAS) activates the stimulator of interferon genes (STING) pathway. cGAS binds to cytosolic DNA, which can originate from infection with foreign DNA or damaged mitochondria or nuclei. cGAS catalyzes the cyclization of ATP and GTP to cyclic guanosine monophosphate-adenosine monophosphate (2′3′-cGAMP). 2′3′-cGAMP binds to STING that is located at the endoplasmic reticulum (ER) and two cascades are initiated and trigger the transcription of type I interferons.
